YKL033W-A (SGD:S000007242)
GO-CAM causal activity model. Organism: Saccharomyces cerevisiae S288C.

Annotated activities:
- YKL033W-A has 5'-nucleotidase activity; input 5'-xanthylic acid [direct assay: PMID 26071590]
- YKL033W-A has no recorded biological process [no data found: GO_REF:0000015]
- YKL033W-A has pseudouridine 5'-phosphatase activity [direct assay: PMID 26071590]
Other statements:
- YKL033W-A has no recorded location [no data found: GO_REF:0000015]